Organism: Sulfurihydrogenibium sp. (strain YO3AOP1)

Sub-pathway: isopentenyl diphosphate from 1-deoxy-D-xylulose 5-phosphate
Step 1 of 6: 1-deoxy-D-xylulose 5-phosphate reductoisomerase, gene dxr (SYO3AOP1_0479), UniProt B2V847, EC 1.1.1.267
  1-deoxy-D-xylulose 5-phosphate + NADPH + H(+) => 2-C-methyl-D-erythritol 4-phosphate + NADP(+) [RHEA:13717]
  Cofactors: Mg(2+), Mn(2+)
  Evidence for the pathway: by sequence model
Step 3 of 6: 4-diphosphocytidyl-2-C-methyl-D-erythritol kinase, gene ispE (SYO3AOP1_0238), UniProt B2V7G0, EC 2.7.1.148
  4-CDP-2-C-methyl-D-erythritol + ATP = 4-CDP-2-C-methyl-D-erythritol 2-phosphate + ADP + H(+) [RHEA:18437]
  Function: Catalyzes the phosphorylation of the position 2 hydroxy group of 4-diphosphocytidyl-2C-methyl-D-erythritol.
  Evidence for the pathway: by sequence model
Step 5 of 6: 4-hydroxy-3-methylbut-2-en-1-yl diphosphate synthase (flavodoxin), gene ispG (SYO3AOP1_0412), UniProt B2V7Y2, EC 1.17.7.3
  (2E)-4-hydroxy-3-methylbut-2-enyl diphosphate + oxidized [flavodoxin] + H2O + 2 H(+) = 2-C-methyl-D-erythritol 2,4-cyclic diphosphate + reduced [flavodoxin] [RHEA:43604]
  Cofactors: [4Fe-4S] cluster
  Function: Converts 2C-methyl-D-erythritol 2,4-cyclodiphosphate (ME-2,4cPP) into 1-hydroxy-2-methyl-2-(E)-butenyl 4-diphosphate.
  Evidence for the pathway: by sequence model

Pathway: isopentenyl diphosphate biosynthesis via DXP pathway (isoprenoid biosynthesis) in Sulfurihydrogenibium sp. (strain YO3AOP1).
